RAB10: innate immunity interactions
Curated in InnateDB. Organism: Homo sapiens.

- RNF2 (RING1B) physically associates with RAB10 (physical association). coimmunoprecipitation, epithelial cell, prostate gland, PMID 24457600